# T-box(Ala) regulon

Organism: Lactobacillus rhamnosus GG
Source: RegPrecise 3
Regulator type: RNA regulatory element
Size: 2 genes in 1 operons
Method: comparative genomics reconstruction; positions are relative to the first gene's start codon

Regulated operons:
Operon LGG_00766-alaS
  Element: GAAAAGCTATAATTG... at -138 (score 36.9)
  LGG_00766: predicted ORF
  alaS (LGG_00767): Alanyl-tRNA synthetase (EC 6.1.1.7)

Biological process: Amino acid metabolism
Effector: Ala-tRNA
Regulator family: RF00230
Regulog: T-box(Ala) - Lactobacillaceae
